Relations of Homo sapiens CTSG in Comparative Toxicogenomics Database, through Pathway Commons

CTSG is affected by (-)-trans-epsilon-viniferin [PMID 34144024]; 2,2',4,4'-Tetrabromodiphenyl ether [PMID 31675489]; 2,4,6-tribromophenol [PMID 31675489]; 2,4-dibromophenyl 2,4,6-tribromophenyl ether [PMID 31675489]; 3,3',5,5'-tetrabromobisphenol A [PMID 31675489]; Arsenic [PMID 28793237]; Arsenic Trioxide [PMID 15894607]; Cyclosporin H [PMID 34144024]; Honokiol [PMID 25980585]; N-formyl-L-methionyl-L-leucyl-L-phenylalanine [PMID 25980585, 34144024]; all-trans-retinoic acid [PMID 15894607, 16604517, 17218384]; alpha phellandrene [PMID 25075043]; benzo[a]pyrene [PMID 27901495]; bisphenol A [PMID 31675489]; decabromodiphenyl ether [PMID 31675489]; dimethylarsinic acid [PMID 28793237]; methotrexate [PMID 17400583, 24449571]; paracetamol [PMID 26690555]; phorbol 13-acetate 12-myristate [PMID 25980585, 34144024]; sulforaphane [PMID 26833863]; vanadyl sulfate [PMID 16330358].